RYR3
Organism: Homo sapiens
Protein name: Ryanodine receptor 3

Ligands in cell-cell communication lists:
Adenosine triphosphate: listed by MEBOCOST, MetaLinksDB; metabolite receptor; metabolite activation
Calcium: listed by MEBOCOST; metabolite receptor